Themis2: innate immunity interactions
Curated in InnateDB. Organism: Mus musculus.

Stat4 interacts with Themis2 (transcriptional regulation; Themis2 dna). chromatin immunoprecipitation array, CD4-positive helper T cell, PMID 19710469